candicidin polyketide synthase FscE
KEGG ortholog K19208
Symbol: fscE

[Pathways]
* Type I polyketide structures (map01052)

[Functional classification]
* KEGG Orthology (KO) > Brite Hierarchies > Protein families: metabolism > Polyketide biosynthesis proteins
* Polyketide biosynthesis proteins > Polyketide synthase (PKS) > Modular type I PKS > cis-AT PKS > Candicidin PKS

[References]
* Chen S et al. Organizational and mutational analysis of a complete FR-008/candicidin gene cluster encoding a structurally related polyene complex. Chem Biol 10:1065-76 (2003) PMID:14652074
